MNXR135003: Tripolyphosphate transport in via proton symport

Reaction: PMF [side 1] + triphosphate [side 1] = PMF [side 2] + triphosphate [side 2]
Mass and charge balanced. Transport between compartments.
Compounds:
- PMF (MNXM01; mnx:PMF), H, charge 1, SMILES [H+]
- triphosphate (MNXM332; chebi:18036), O10P3, charge -5, SMILES O=P([O-])([O-])OP(=O)([O-])OP(=O)([O-])[O-]

The same reaction in each source database:
- ModelSEED rxn05717 (Tripolyphosphate transport in via proton symport): H+ [outside] + Triphosphate [outside] = H+ [inside] + Triphosphate [inside]
